Reaction: Dopamine glucuronide (MNXM1105746) [side 1] = Dopamine glucuronide (MNXM1105746) [side 2]
Mass and charge balanced. Transport between compartments.
Compounds:
- Dopamine glucuronide (MNXM1105746; chebi:88776), C14H19NO8, charge 0, SMILES NCCC1=CC(O)=C(O[C@@H]2O[C@H](C(=O)O)[C@@H](O)[C@H](O)[C@H]2O)C=C1

The same reaction in each source database:
- BiGG: Dopamine-4-O-Glucuronide [model boundary] = Dopamine-4-O-Glucuronide [extracellular]

Names: Exchange of Dopamine 4-O-Glucuronide

Source identifiers: BiGG EX_dopa4glcur_e
MetaNetX MNXR156747
